# Bevenopran (USAN/INN)
KEGG drug D10349

Properties
* Formula: C20H26N4O4
* Exact mass: 386.1954
* Mol weight: 386.44

Efficacy
* Laxative, Opioid receptor antagonist

Targets
* OPRM1

Class
* Analgesic
* DG01586  Opioid receptor antagonist

Classification
* Drug groups > Analgesic > DG01586  Opioid receptor antagonist
* Target-based classification of drugs > G Protein-coupled receptors > Rhodopsin family > Opioid > OPRM1

Comment
* Treatment of chronic opioid-induced constipation

Cross-references
* CAS: 676500-67-7
* PubChem: 172232443
* ChEBI: 177636
